Candidate Homo sapiens genes, from OCR of the figure and alias matching: PTH, BMP2, RUNX2, HES5, HES1

Caption: Schematic illustration of preparation of the chitosan/sodium alginate (CA/SA) hydrogel simultaneously loaded with parathyroid hormone fragment PTH(1–34) and nano-hydroxyapatite for promoting cranial bone regeneration via the Notch signaling pathway.
Paper: Simultaneous incorporation of PTH(1–34) and nano-hydroxyapatite into Chitosan/Alginate Hydrogels for efficient bone regeneration. Zhiyuan Zou, et al. Bioact Mater. 2021 Jun;6(6):1839-1851. PMC7723774, S1
Pathway figure: Preparation of the chitosan/sodium alginate (CA/SA) hydrogel simultaneously loaded with parathyroid hormone fragment PTH(1–34) and nano-hydroxyapatite for promoting cranial bone regeneration via the Notch signaling pathway
